a neolactoside IV(3)-alpha-NeuAc-nLc4Cer(d18:1(4E)) + GDP-beta-L-fucose = a neolactoside IV(3)-alpha-NeuNAc,III(3)-alpha-Fuc-nLc4Cer(d18:1(4E)) + GDP + H(+)
Rhea reaction RHEA:77715

Left side:
- a neolactoside IV(3)-alpha-NeuAc-nLc4Cer(d18:1(4E)) [α-N-acetylneuraminosyl-(2→3)-β-D-galactosyl-(1→4)-N-acetyl-β-D-glucosaminyl-(1→3)-β-D-galactosyl-(1→4)-β-D-glucosylceramide(1−)]: CHEBI:58665; formula C56H95N3O31R, charge -1; SMILES *C(=O)N[C@@H](CO[C@@H]1O[C@H](CO)[C@@H](O[C@@H]2O[C@H](CO)[C@H](O)[C@H](O[C@@H]3O[C@H](CO)[C@@H](O[C@@H]4O[C@H](CO)[C@H](O)[C@H](O[C@]5(C(=O)[O-])C[C@H](O)[C@@H](NC(C)=O)[C@H]([C@H](O)[C@H](O)CO)O5)[C@H]4O)[C@H](O)[C@H]3NC(C)=O)[C@H]2O)[C@H](O)[C@H]1O)[C@H](O)/C=C/CCCCCCCCCCCCC
- GDP-beta-L-fucose [GDP-β-L-fucose(2−)]: CHEBI:57273; formula C16H23N5O15P2, charge -2; SMILES C[C@@H]1O[C@H](OP(=O)([O-])OP(=O)([O-])OC[C@H]2O[C@@H](n3cnc4c(=O)[nH]c(N)nc43)[C@H](O)[C@@H]2O)[C@@H](O)[C@H](O)[C@@H]1O
Right side:
- a neolactoside IV(3)-alpha-NeuNAc,III(3)-alpha-Fuc-nLc4Cer(d18:1(4E)) [N-acetyl-α-neuraminosyl-(2→3)-β-D-galactosyl-(1→4)-[α-L-fucosyl-(1→3)]-N-acetyl-β-D-glucosaminyl-(1→3)-β-D-galactosyl-(1→4)-β-D-glucosyl-(1↔1')-ceramide(d18:1(4E))(1−)]: CHEBI:144418; formula C62H105N3O35R, charge -1; SMILES *C(=O)N[C@@H](CO[C@@H]1O[C@H](CO)[C@@H](O[C@@H]2O[C@H](CO)[C@H](O)[C@H](O[C@@H]3O[C@H](CO)[C@@H](O[C@@H]4O[C@H](CO)[C@H](O)[C@H](O[C@]5(C(=O)[O-])C[C@H](O)[C@@H](NC(C)=O)[C@H]([C@H](O)[C@H](O)CO)O5)[C@H]4O)[C@H](O[C@@H]4O[C@@H](C)[C@@H](O)[C@@H](O)[C@@H]4O)[C@H]3NC(C)=O)[C@H]2O)[C@H](O)[C@H]1O)[C@H](O)/C=C/CCCCCCCCCCCCC
- GDP [GDP(3−)]: CHEBI:58189; formula C10H12N5O11P2, charge -3; SMILES Nc1nc2c(ncn2[C@@H]2O[C@H](COP(=O)([O-])OP(=O)([O-])[O-])[C@@H](O)[C@H]2O)c(=O)[nH]1
- H(+) [hydron]: CHEBI:15378; formula H, charge 1; SMILES [H+]
Reaction SMILES (left to right): *C(=O)N[C@@H](CO[C@@H]1O[C@H](CO)[C@@H](O[C@@H]2O[C@H](CO)[C@H](O)[C@H](O[C@@H]3O[C@H](CO)[C@@H](O[C@@H]4O[C@H](CO)[C@H](O)[C@H](O[C@]5(C(=O)[O-])C[C@H](O)[C@@H](NC(C)=O)[C@]([H])([C@H](O)[C@H](O)CO)O5)[C@H]4O)[C@H](O)[C@H]3NC(C)=O)[C@H]2O)[C@H](O)[C@H]1O)[C@H](O)/C=C/CCCCCCCCCCCCC.C[C@@H]1O[C@H](OP(=O)([O-])OP(=O)([O-])OC[C@H]2O[C@@H](N3/C=N\C4=C3N=C(N)NC4=O)[C@H](O)[C@@H]2O)[C@@H](O)[C@H](O)[C@@H]1O>>*C(=O)N[C@@H](CO[C@@H]1O[C@H](CO)[C@@H](O[C@@H]2O[C@H](CO)[C@H](O)[C@H](O[C@@H]3O[C@H](CO)[C@@H](O[C@@H]4O[C@H](CO)[C@H](O)[C@H](O[C@]5(C(=O)[O-])C[C@H](O)[C@@H](NC(C)=O)[C@]([H])([C@H](O)[C@H](O)CO)O5)[C@H]4O)[C@H](O[C@@H]4O[C@@H](C)[C@@H](O)[C@@H](O)[C@@H]4O)[C@H]3NC(C)=O)[C@H]2O)[C@H](O)[C@H]1O)[C@H](O)/C=C/CCCCCCCCCCCCC.NC1=NC2=C(N=CN2[C@@H]2O[C@H](COP(=O)([O-])OP(=O)([O-])[O-])[C@@H](O)[C@H]2O)C(=O)N1.[H+]
Status: approved, chemically balanced.
Specific form of: a neolactoside IV(3)-alpha-NeuAc-nLc4Cer + GDP-beta-L-fucose = a neolactoside IV(3)-alpha-NeuNAc,III(3)-alpha-Fuc-nLc4Cer + GDP + H(+) (RHEA:48392)

Literature: PMID:9299472
